MNXR204989: reaction in the MetaNetX namespace

Reaction: CMP + GQ1 = CMP-N-acetyl-beta-neuraminate + GT1a
Not balanced or not checked.
Compounds:
- CMP (MNXM1103302; chebi:60377), C9H12N3O8P, charge -2, SMILES NC1=NC(=O)N([C@@H]2O[C@H](COP(=O)([O-])[O-])[C@@H](O)[C@H]2O)C=C1
- GQ1 (MNXM1564000; vmhM:gq1), C89H147N6O55*, charge 0, SMILES [*]C(=O)N[C@@H](CO[C@@H]1O[C@H](CO)[C@@H](O[C@@H]2O[C@H](CO)[C@H](O[C@@H]3O[C@H](CO)[C@H](O)[C@H](O[C@@H]4O[C@H](CO)[C@H](O)[C@H](O[C@]5(C(=O)O)C[C@H](O)[C@@H](NC(C)=O)[C@H]([C@H](O)[C@@H](CO)O[C@]6(C(=O)O)C[C@H](O)[C@@H](NC(C)=O)[C@H]([C@H](O)[C@H](O)CO)O6)O5)[C@H]4O)[C@H]3NC(C)=O)[C@H](O[C@]3(C(=O)O)C[C@H](O)[C@@H](NC(C)=O)[C@H]([C@H](O)[C@@H](CO)O[C@]4(C(=O)O)C[C@H](O)[C@@H](NC(C)=O)[C@H]([C@H](O)[C@H](O)CO)O4)O3)[C@H]2O)[C@H](O)[C@H]1O)[C@H](O)/C=C/CCCCCCCCCCCCC
- CMP-N-acetyl-beta-neuraminate (MNXM1103953; chebi:57812), C20H29N4O16P, charge -2, SMILES CC(=O)N[C@H]1[C@H]([C@H](O)[C@H](O)CO)O[C@](OP(=O)([O-])OC[C@H]2O[C@@H](N3C=CC(N)=NC3=O)[C@H](O)[C@@H]2O)(C(=O)[O-])C[C@@H]1O
- GT1a (MNXM1564004; vmhM:gt1a_hs), C78H127N5O47*, charge -3, SMILES [*]C(=O)N[C@@H](CO[C@@H]1O[C@H](CO)[C@@H](O[C@@H]2O[C@H](CO)[C@H](O[C@@H]3O[C@H](CO)[C@H](O)[C@H](O[C@@H]4O[C@H](CO)[C@H](O)[C@H](O[C@]5(C(=O)[O-])C[C@H](O)[C@@H](NC(C)=O)C([C@H](O)[C@@H](CO)O[C@]6(C(=O)[O-])C[C@H](O)[C@@H](NC(C)=O)C([C@H](O)[C@H](O)CO)O6)O5)[C@H]4O)[C@H]3NC(C)=O)[C@H](O[C@]3(C(=O)[O-])C[C@H](O)[C@@H](NC(C)=O)C([C@H](O)[C@H](O)CO)O3)[C@H]2O)[C@H](O)[C@H]1O)[C@H](O)/C=C/CCCCCCCCCCCCC

The same reaction in each source database:
- VMH GQ1S: CMP-N-acetyl-beta-neuraminate(2-) + GT1a => h + CMP + GQ1
